Glycan: (Gal)3 (GlcNAc)5 (LFuc)1 (Man)3 (Neu5Ac)1
KEGG glycan G03896

## Properties
- Mass: 2444.2
- Composition: (Gal)3 (GlcNAc)5 (LFuc)1 (Man)3 (Neu5Ac)1

## Cross-references
- CCSD
- GlyTouCan: G10725II
- JCGGDB: JCGG-STR010537

## References
- Spellman MW et al. Carbohydrate structures of human tissue plasminogen activator expressed in Chinese hamster ovary cells. J Biol Chem 264:14100-11 (1989) PMID:2503511
